MNXR180659: mitochondrial basic amino acid transporter, orn for arg-L

Reaction: L-arginine [side 1] + ornithine [side 2] = L-arginine [side 2] + ornithine [side 1]
Mass and charge balanced. Transport between compartments.

The same reaction in each source database:
- ModelSEED rxn34520 (mitochondrial basic amino acid transporter, orn for arg-L; R_ORNtm; basic amino acid transporter, orn for arg-L): L-Arginine [outside] + Ornithine [inside] = L-Arginine [inside] + Ornithine [outside]
